Pathway of microRNA-7 in colorectal cancer
Role of microRNA-7 in digestive system malignancy. Wan-Qun Chen, et al. World J Gastrointest Oncol. 2016 Jan 15;8(1):121-127. PMC4714141, F3

Pathway of microRNA-7 in colorectal cancer. MiR-7 can target various genes involving different pathways and act as a suppressor. CRC: Colorectal cancer; EGFR: Epidermal growth factor receptor; miR-7: MicroRNA-7. XRCC2: X-ray repair complementing defective repair in Chinese hamster cells 2; ERK: Extracellular signal-regulated kinase.

Text mining of the figure suggests these Homo sapiens genes: YY1, XRCC2, PAX6, EGFR, CCND1, BAX, MMP2, MMP9
